Caption: Schematic representation summarizing the putative intracellular events involved in PACAP-induced NF-κB activation in PC12 cells. The effect of PACAP triggers a cAMP-dependent activation of NIK, probably through Epac or the new cAMP sensor (). NIK, in turn, would activate IKK1 subunit of the IKK complex composed of a homodimer of the catalytic IKK1 permitting the production of c-Rel/p52 dimers which are maintained in the cytoplasm by the IκB protein. NIK also activates IKK2, a subunit of the heterodimeric IKK complex comprising the catalytic IKK1 and IKK2 subunits and the regulatory protein NEMO, through activation of the ERK1/2 kinases. The MAP kinase pathway could also be activated by Ca2+ mobilization. Activated IKK2 induces the release of c-Rel/p52 from IκB and its nuclear translocation to regulate the expression of genes implicated in PACAP-induced survival and neuritogenesis.
Paper: Pituitary Adenylate Cyclase-activating Polypeptide (PACAP) Promotes Both Survival and Neuritogenesis in PC12 Cells through Activation of Nuclear Factor κB (NF-κB) Pathway. Destiny-Love Manecka, et al. J Biol Chem. 2013 May 24;288(21):14936-14948. PMC3663515, F13
Pathway figure: Schematic representation summarizing the putative intracellular events involved in PACAP-induced NFKB activation in PC12 cells
